Organism: Mus musculus

Ligands in cell-cell communication lists:
Aldo (made or released through Cyp11b2+Cyp11b1): listed by CellChatDB v2; Aldo signalling; non-protein signaling; PMID 28116713
Cort (made or released through Cyp11b2+Cyp11b1): listed by CellChatDB v2; Cort signalling; non-protein signaling; PMID 28116713
Corticosterone: listed by MEBOCOST; metabolite nuclear receptor; PMID 20615454
Cortisol: listed by MEBOCOST; metabolite nuclear receptor
Deoxycorticosterone: listed by MEBOCOST; metabolite nuclear receptor
Hmgb1 (High mobility group protein B1): listed by Yuzwa 2016
Hspd1 (60 kDa heat shock protein, mitochondrial): listed by Ding 2016

Receptor: Nr3c1
Protein name: Glucocorticoid receptor